Scheme illustrating potential mechanisms by which activation of the p21 activated kinase (Pak1) may shift Hippo signaling to an OFF state suppressing pathological signaling by modifying upstream signals to Yap/Taz
p21‐Activated Kinase 1 (Pak1) as an Element in Functional and Dysfunctional Interplay Among the Myocardium, Adipose Tissue, and Pancreatic Beta Cells. Paola C. Rosas, et al. Compr Physiol. 2025 Mar 10;15(2). PMC11894248, F6

Scheme illustrating potential mechanisms by which activation of the p21 activated kinase (Pak1) may shift Hippo signaling to an OFF state suppressing pathological signaling by modifying upstream signals to Yap/Taz. As shown, signals engaging the Hippo pathway include GPCR activation by ligands and mechano‐signaling that shift from ON to OFF states. Shown are the effects of Pak1 activation to shift to an OFF state in which homeostasisis restored

Automatic matches of the figure's words to Homo sapiens gene names (unchecked): YAP1, TAFAZZIN, WWTR1, MST1, STK4, STK3, SAV1, PAK1, PKN1, PTPA, TEAD1, TEAD2, TEAD3, TEAD4, NEUROD1, HNF1B
